Regulon: Purine regulon
Species: Lactobacillus reuteri JCM 1112
Database: RegPrecise 3
Biological process: Purine metabolism
Effector: Adenine; Guanine
Regulator family: RF00167
Regulog: Purine - Lactobacillaceae
Regulator type: RNA regulatory element
Size: 1 genes in 1 operons
Method: comparative genomics reconstruction; positions are relative to the first gene's start codon

Regulated operons:
- pbuX. Element: ACTACATCAAATAAA... at -187 (score 65.3). Genes: pbuX (LAR_1713): Xanthine/uracil permease.
